anxa3a, annexin A3a (Danio rerio)

Lipid-related gene in the LIPID MAPS Proteome Database (LMP011863). Gene ID 447893. UniProt Q66ID8.

Synonyms: anxa3; zgc:101718
Similarity: Belongs to the annexin family.
Similarity: Contains 4 annexin repeats.
Similarity: Contains annexin repeats.
GO function: calcium-dependent phospholipid binding (IEA); calcium ion binding (IEA); phospholipase inhibitor activity (IEA)
Domains: Annexin; Annexin repeat, conserved site; Annexin, type III; Annexin_repeat